Curated chemical-gene interactions, Comparative Toxicogenomics Database
Organism: Homo sapiens

Effects on cell and tissue processes:
- [the compound results in increased abundance of Nitric Oxide] inhibits the reaction [Lipopolysaccharides results in decreased apoptotic process], in Neutrophils, Cells, Cultured (PMID 9801076)
- [the compound results in increased abundance of Nitric Oxide] which results in increased apoptotic process, in Neutrophils, Cells, Cultured (PMID 9801076)

Compound: GEA 3162 (MeSH C082874)
